iML1515: Alanine and Aspartate Metabolism
Organism: Escherichia coli str. K-12 substr. MG1655
9 reactions and 13 genes.

1. Alanine racemase (ALAR), EC 5.1.1.1
   L-Alanine <-> D-Alanine  (cytosol)
   Genes: dadX or alr

2. D-Amino acid dehydrogenase (DAAD), EC 1.4.99.1
   D-Alanine + FAD + H2O -> FADH2 + Ammonium + Pyruvate  (cytosol)
   Genes: dadA

3. L-alanine transaminase (ALATA_L), EC 2.6.1.2
   2-Oxoglutarate + L-Alanine <-> L-Glutamate + Pyruvate  (cytosol)
   Genes: alaA or alaC

4. Aspartate transaminase (ASPTA), EC 2.6.1.1
   2-Oxoglutarate + L-Aspartate <-> L-Glutamate + Oxaloacetate  (cytosol)
   Genes: aspC or tyrB

5. L-asparaginase (ASNNpp), EC 3.5.1.38, 3.5.5.4, 3.5.1.1
   L-Asparagine + H2O -> L-Aspartate + Ammonium  (periplasm)
   Genes: ansB

6. L-aspartase (ASPT), EC 4.3.1.1
   L-Aspartate -> Fumarate + Ammonium  (cytosol)
   Genes: aspA

7. L-asparaginase (ASNN), EC 3.5.1.38, 3.5.5.4, 3.5.1.1
   L-Asparagine + H2O -> L-Aspartate + Ammonium  (cytosol)
   Genes: ansA or iaaA

8. Asparagine synthetase (ASNS2), EC 6.3.1.1, 6.3.5.4
   L-Aspartate + ATP + Ammonium -> AMP + L-Asparagine + H+ + Diphosphate  (cytosol)
   Genes: asnA or asnB

9. Asparagine synthase (glutamine-hydrolysing) (ASNS1), EC 6.3.5.4
   L-Aspartate + ATP + L-Glutamine + H2O -> AMP + L-Asparagine + L-Glutamate + H+ + Diphosphate  (cytosol)
   Genes: asnB